MNXR120493: reaction in the MetaNetX namespace

Reaction: carbamoyl phosphate + (2S,3S,7R)-2-amino-3-amino-7-hydroxy-8-(2-iminoimidazolidin-4-yl)octanoate = (2S,3S,7R)-2,3-diamino-8-(1-carbamoyl-2-iminoimidazolidin-4-yl)-7-hydroxyoctanoate + phosphate
Mass and charge balanced.
Compounds:
- carbamoyl phosphate (MNXM138; chebi:58228), CH2NO5P, charge -2, SMILES [H]N([H])C(=O)OP(=O)([O-])[O-]
- (2S,3S,7R)-2-amino-3-amino-7-hydroxy-8-(2-iminoimidazolidin-4-yl)octanoate (MNXM163960; metacycM:CPD-18239), C11H24N5O3, charge 1, SMILES N=C1NCC(C[C@H](O)CCC[C@H]([NH3+])[C@H]([NH3+])C(=O)[O-])N1
- (2S,3S,7R)-2,3-diamino-8-(1-carbamoyl-2-iminoimidazolidin-4-yl)-7-hydroxyoctanoate (MNXM163618; metacycM:CPD-18229), C12H25N6O4, charge 1, SMILES N=C1NC(C[C@H](O)CCC[C@H]([NH3+])[C@H]([NH3+])C(=O)[O-])CN1C(N)=O
- phosphate (MNXM9; chebi:43474), HO4P, charge -2, SMILES [H]OP(=O)([O-])[O-]
EC numbers: 2.1.3; 2.1.3.-

The same reaction in each source database:
- MetaCyc RXN-16912: carbamoyl phosphate + (2S,3S,7R)-2-amino-3-amino-7-hydroxy-8-(2-iminoimidazolidin-4-yl)octanoate => (2S,3S,7R)-2,3-diamino-8-(1-carbamoyl-2-iminoimidazolidin-4-yl)-7-hydroxyoctanoate + phosphate
- ModelSEED rxn40902: Carbamoylphosphate + (2S,3S,7R)-2-amino-3-amino-7-hydroxy-8-(2-iminoimidazolidin-4-yl)octanoate = Phosphate + (2S,3S,7R)-2,3-diamino-8-(1-carbamoyl-2-iminoimidazolidin-4-yl)-7-hydroxyoctanoate
